Pathway figure: Native pathway of hydrogenotrophic methanogenesis present in M
Paper: Exploring Hydrogenotrophic Methanogenesis: a Genome Scale Metabolic Reconstruction of Methanococcus maripaludis. Matthew A. Richards, et al. J Bacteriol. 2016 Dec 15;198(24):3379-3390. PMC5116941, F2

Caption: Native pathway of hydrogenotrophic methanogenesis present in M. maripaludis. As shown, electrons from 2 mol H2 are split between reducing ferredoxin and regenerating coenzymes B and M. Reduced ferredoxin from this reaction links it to CO2 reduction, the first step in the pathway. Enzyme names are shown in blue. Metabolites: Fdrd, reduced ferredoxin; Fdox, oxidized ferredoxin; MFR, methanofuran; HSCoM, coenzyme M; HSCoB, coenzyme B. Enzymes: Fwd, formylmethanofuran dehydrogenase; Ftr, formylmethanofuran-H4MPT formyl transferase; Mch, methenyl-H4MPT cyclohydrolase; Hmd, H2-dependent methylene-H4MPT dehydrogenase; Mtd, F420-dependent methylene-H4MPT dehydrogenase; Mer, methylene-H4MPT reductase; Mtr, methyl-H4MPT coenzyme M methyltransferase; Mcr, methyl coenzyme M reductase; Hdr, heterodisulfide reductase; Eha/Ehb, energy-conserving hydrogenases; ATPS, ATP-synthase; Fru, F420-reducing hydrogenase (selenocysteine containing); Frc, F420-reducing hydrogenase (cysteine containing).
